Pathway figure: Beauvericin Ameliorates Experimental Colitis by Inhibiting Activated T Cells via Downregulation of the PI3K/Akt Signaling Pathway
Paper: Beauvericin Ameliorates Experimental Colitis by Inhibiting Activated T Cells via Downregulation of the PI3K/Akt Signaling Pathway. Xue-Feng Wu, et al. PLoS One. 2013;8(12):e83013. PMC3858350, Figure 8
Candidate Homo sapiens genes, from OCR of the figure and alias matching: TNKS, CASP1, PARP10, PIK3CB, AKT1, PIK3CA, BCL2, PIK3R4, CASP2, PIK3CG, PIK3R5, TNKS2, PIK3CD, CASP12, BAD, PARP2, CD69, PARP1, PIK3R6, PIK3R3, PARP3, PARP11, PARP4, PARP8, AKT3, CASP10, CASP9, IFNA1, IL2, PARP9, PARP14, CASP3, PARP15, TIPARP, CASP8, PARP16, AKT2, CASP14, PARP6, CASP4, CASP5, PARP12, CASP6, CASP7

Caption: Beauvericin acts against multiple aspects of activated T cells: inhibiting proliferation and activation, suppressing cytokine profiles, and inducing apoptosis. These effects are closely associated with the downregulation of Akt phosphorylation.
